Ligand: RALFL4
Organism: Arabidopsis thaliana
Protein name: Protein RALF-like 4

Receptors in cell-cell communication lists:
1. ANX1 (Receptor-like protein kinase ANXUR1): listed by PlantPhoneDB; from STRING
2. AT2G21480: listed by PlantPhoneDB; from literature
3. AT4G39110: listed by PlantPhoneDB; from literature
4. HERK2: listed by PlantPhoneDB; from STRING
5. LLG2 (GPI-anchored protein LLG2): listed by PlantPhoneDB; from STRING